AMP biosynthesis via salvage pathway in Shewanella piezotolerans (strain WP3 / JCM 13877)

Class: Purine metabolism

Sub-pathway: AMP from ADP
Step 1 of 1: Adenylate kinase, gene adk (swp_1735), UniProt B8CN03, EC 2.7.4.3
  AMP + ATP = 2 ADP [RHEA:12973]
  Location: Cytoplasm
  Evidence for the pathway: by sequence model

Sub-pathway: AMP from adenine
Step 1 of 1: Adenine phosphoribosyltransferase, gene apt (swp_1715), UniProt B8CMY5, EC 2.4.2.7
  AMP + diphosphate = 5-phospho-alpha-D-ribose 1-diphosphate + adenine [RHEA:16609]
  Location: Cytoplasm
  Evidence for the pathway: by sequence model
